AZD3514
Rattus norvegicus, Comparative Toxicogenomics Database, MeSH C583656

Effects on cell and tissue processes:
- AZD3514 results in decreased drinking behavior (PMID 26876616)
- AZD3514 results in decreased gastric emptying, in Stomach (PMID 26876616)
- AZD3514 results in decreased positive regulation of eating behavior (PMID 26876616)
